MNXR180476: O-succinylhomoserine(thiol)-lyase

Reaction: H(+) [side 1] + succinate [side 2] + D-cystathionine [side 1] = cysteine [side 1] + O-succinyl-L-homoserine [side 1]
Mass and charge balanced. Transport between compartments.
Compounds:
- H(+) (MNXM1; mnx:PROTON), H, charge 1, SMILES [H+]
- succinate (MNXM25; chebi:30031), C4H4O4, charge -2, SMILES O=C([O-])CCC(=O)[O-]
- D-cystathionine (MNXM729663; metacycM:CPD0-1563), C7H14N2O4S, charge 0, SMILES [NH3+][C@H](CCSC[C@@H]([NH3+])C(=O)[O-])C(=O)[O-]
- cysteine (MNXM738067; chebi:15356), C3H7NO2S, charge 0, SMILES NC(CS)C(=O)O
- O-succinyl-L-homoserine (MNXM820; chebi:57661), C8H12NO6, charge -1, SMILES [NH3+][C@@H](CCOC(=O)CCC(=O)[O-])C(=O)[O-]
EC numbers: 4.2.99.9 (Transferred entry: 2.5.1.48)

The same reaction in each source database:
- ModelSEED rxn33982 (O-succinylhomoserine(thiol)-lyase; JM_Cre_359): Cysteine [outside] + O-Succinyl-L-homoserine [outside] = Succinate [inside] + H+ [outside] + Cystathionine [outside]
